Data on one enzyme class from the literature (BRENDA)

Kolesnikov, P.A.; Zore, S.V.; Pshenova, K.V.; Petrochenko, E.I.; Pletnikova, N.K.; Makovkina, L.E.; Mutuskin, A.A. Localization of NADH2(NADPH2): p-benzoquinone oxidoreductases in cell fractions of pea leaves (1973), Fiziol. Rast. (Moscow), 20, 170-174.
Organisms: Pisum sativum
Localisation: cytosol (80% of total activity); mitochondrion (highest specific activity)
Source tissue: leaf

Shimizu, S.; Hattori, S.; Hata, H.; Yamada, H. A novel fungal enzyme, NADPH-dependent carbonyl reductase, showing high specificity to conjugated polyketones (1988), Eur. J. Biochem., 174, 37-44.
Organisms: Mucor ambiguus, Mucor ambiguus AKU 3006
Substrates and products: 1-methylisatin + NADPH => NADP+ + ? [Mucor ambiguus]; 5-bromoisatin + NADPH => NADP+ + ? [Mucor ambiguus]; 5-methylisatin + NADPH => NADP+ + ? [Mucor ambiguus]; acenaphthenequinone + NADPH => NADP+ + acenaphthylene-1,2-diol (reduced velocity) [Mucor ambiguus]; alloxan + NADPH => NADP+ + ? [Mucor ambiguus]; alpha-naphthoquinone + NADPH => NADP+ + naphthalene-1,4-diol [Mucor ambiguus, Mucor ambiguus AKU 3006]; beta-naphthoquinone + NADPH => NADP+ + naphthalene-1,2-diol [Mucor ambiguus, Mucor ambiguus AKU 3006]; dihydro-4-methyl-4-propyl-2,3-furanedione + NADPH => NADP+ + 4-methyl-4-propyl-4,5-dihydrofuran-2,3-diol [Mucor ambiguus]; dihydro-5-(2-butyl)-4-methyl-4-ethyl-2,3-furanedione + NADPH => NADP+ + 5-sec-butyl-4-ethyl-4-methyl-4,5-dihydrofuran-2,3-diol (reduced velocity) [Mucor ambiguus]; dihydro-5-(2-pentyl)-4,4-dimethyl-2,3-furanedione + NADPH => NADP+ + 4,4-dimethyl-5-(1-methylbutyl)-4,5-dihydrofuran-2,3-diol [Mucor ambiguus]; dihydro-5-(2-pentyl)-4-methyl-4-propyl-2,3-furanedione + NADPH => NADP+ + 4-methyl-5-(1-methylbutyl)-4-propyl-4,5-dihydrofuran-2,3-diol (reduced velocity) [Mucor ambiguus]; dihydro-5-(3-pentyl)-4,4-dimethyl-2,3-furanedione + NADPH => NADP+ + 5-(1-ethylpropyl)-4,4-dimethyl-4,5-dihydrofuran-2,3-diol [Mucor ambiguus]; dihydro-5-isopropyl-4,4-dimethyl-2,3-furanedione + NADPH => NADP+ + 5-isopropyl-4,4-dimethyl-4,5-dihydrofuran-2,3-diol [Mucor ambiguus]; isatin + NADPH => NADP+ + 1-methyl-1H-indole-2,3-diol [Mucor ambiguus]; ketopantoyl lactone + NADPH => NADP+ + ? [Mucor ambiguus]; ninhydrin + NADPH => NADP+ + ? [Mucor ambiguus]; p-benzoquinone + NADPH => NADP+ + hydroquinone [Mucor ambiguus, Mucor ambiguus AKU 3006]; p-toluquinone + NADPH + H+ => NADP+ + 2-methylbenzene-1,4-diol [Mucor ambiguus, Mucor ambiguus AKU 3006]; phenanthrenequinone + NADPH => NADP+ + ? [Mucor ambiguus, Mucor ambiguus AKU 3006]
Cofactors: NADPH [Mucor ambiguus]
Inhibitors (-): 1,3-cyclopentadione (1.0 mM) [Mucor ambiguus]; 3-methyl-1,2-cyclohexadione (1.0 mM) [Mucor ambiguus]; 5,5'-dithiobis(2-nitrobenzoic acid) (0.1 mM) [Mucor ambiguus]; 8-hydroxyquinoline (0.1 mM) [Mucor ambiguus]; CdCl2 (1.0 mM) [Mucor ambiguus]; cyclohexadione (1.0 mM) [Mucor ambiguus]; dicoumarol (0.1 mM) [Mucor ambiguus]; FeCl2 (1.0 mM) [Mucor ambiguus]; overview [Mucor ambiguus]; NADP+ (1.0 mM) [Mucor ambiguus]; o-phenanthroline (1.0 mM) [Mucor ambiguus]; quercetin (0.01 mM) [Mucor ambiguus]
KM: 0.0123 mM for 1-methylisatin [Mucor ambiguus]; 0.05 mM for isatin [Mucor ambiguus]; 0.053 mM for beta-naphthoquinone [Mucor ambiguus]; 0.135 mM for NADPH [Mucor ambiguus]; 0.21 mM for acenaphthenequinone [Mucor ambiguus]; 0.24 mM for dihydro-5-(2-pentyl)-4-methyl-4-propyl-2,3-furanedione [Mucor ambiguus]; 0.38 mM for dihydro-5-(2-pentyl)-4,4-dimethyl-2,3-furanedione [Mucor ambiguus]; 0.41 mM for p-toluquinone [Mucor ambiguus]; 0.58 mM for dihydro-5-(3-pentyl)-4,4-dimethyl-2,3-furanedione [Mucor ambiguus]; 0.71 mM for ketopantoyl lactone [Mucor ambiguus]; 1.61 mM for dihydro-5-(2-butyl)-4-methyl-4-ethyl-2,3-furanedione [Mucor ambiguus]; 2.5 mM for alloxan [Mucor ambiguus]; 3.3 mM for dihydro-4-methyl-4-propyl-2,3-furanedione [Mucor ambiguus]; 4.17 mM for dihydro-5-isopropyl-4,4-dimethyl-2,3-furanedione [Mucor ambiguus]
Subunits: dimer (2 * 27500, SDS-PAGE) [Mucor ambiguus]
Molecular weight: 27500 Da (2 * 27500, SDS-PAGE) [Mucor ambiguus]; 44000 Da (high-performance gel-permeation liquid chromatography, TSK G-3000 SW) [Mucor ambiguus]; 54000 Da (gel filtration, Sephadex G-100) [Mucor ambiguus]
pH optimum: 6-7 (for isatin reduction) [Mucor ambiguus]; 6 (for ketopantoyl lactone reduction) [Mucor ambiguus]
pH range: 5-9 (with different buffers) [Mucor ambiguus]
Temperature optimum: 40 °C (reduction of ketopantoyl lactone) [Mucor ambiguus]; 45 °C (reduction of isatin) [Mucor ambiguus]
Temperature range: 15-50 °C (for isatin and ketopantoyl lactone as substrates) [Mucor ambiguus]
pH stability: 6-7 (91% of control activity at pH 9, 79% of control activity at pH 12, no activity at pH 4.0) [Mucor ambiguus]
Thermal stability: 40 °C (15% of control activity at 50°C) [Mucor ambiguus]
Purification: purification to apparent homogenity [Mucor ambiguus]

Requejo, R.; Tena, M. Proteome analysis of maize roots reveals that oxidative stress is a main contributing factor to plant arsenic toxicity (2005), Phytochemistry, 66, 1519-1528.
Organisms: Zea mays
Cofactors: NADPH
Inhibitors (-): Sodium arsenate (0.3 mM); sodium arsenite (0.25 mM)
Source tissue: root
Molecular weight: 23200 Da (MALDI-TOF MS)

Zhang, J.J.; Liu, H.; Xiao, Y.; Zhang, X.E.; Zhou, N.Y. Identification and characterization of catabolic para-nitrophenol 4-monooxygenase and para-benzoquinone reductase from Pseudomonas sp. strain WBC-3 (2009), J. Bacteriol., 191, 2703-2710.
Organisms: Pseudomonas sp. WBC-3
Substrates and products: NADPH + H+ + p-benzoquinone -> NADP+ + hydroquinone
Cofactors: FAD (FMN is preferred to FAD); FMN (enzyme is flavin mononucleotide-dependent, FMN is preferred to FAD); NADPH (enzyme is NADPH-dependent)
KM: 0.0067 mM for p-benzoquinone; 0.181 mM for NADPH
Function: physiological function (PnpB enhances the p-nitrophenol degradation by p-nitrophenol 4-monooxygenase)
Subunits: dimer (SDS-PAGE, 2 * 25000 Da)
Molecular weight: 25000 Da (SDS-PAGE)
pH optimum: 7.2 (assay at)
Storage: -70°C, 50% glycerol, 1 month, no loss of activity; 0°, on ice, 12 h, fairly stable
Cloning: expressed as His-tagged fusion protein in Escherichia coli
Purification: using Ni2+-NTA affinity chromatography

Wei, M.; Zhang, J.J.; Liu, H.; Zhou, N.Y. para-Nitrophenol 4-monooxygenase and hydroxyquinol 1,2-dioxygenase catalyze sequential transformation of 4-nitrocatechol in Pseudomonas sp. strain WBC-3 (2010), Biodegradation, 21, 915-921.
Organisms: Pseudomonas sp.
Natural substrates and products: strain WBC-3 can completely degrade both 4-nitrophenol and 4-nictrocatechol when 4-nitrophenol is used as the inducer
Function: metabolism (the enzyme is involved in the initial steps of 4-nitrophenol catabolism via hydroquinone)
Expression: no induction by 4-nitrocatechol; up-regulated (induction b para-nitrophenol)
Application: environmental protection (the strain WBC3, also possessing 4-nitrophenyl 4-monooxygenase activity through PnpA, has a potential in bioremediation of the environment polluted by both 4-nitrocatechol and 4-nitrophenol)

Min, J.; Zhang, J.J.; Zhou, N.Y. The gene cluster for para-nitrophenol catabolism is responsible for 2-chloro-4-nitrophenol degradation in Burkholderia sp. strain SJ98 (2014), Appl. Environ. Microbiol., 80, 6212-6222 .
Organisms: Burkholderia sp. SJ98
Substrates and products: NADPH + H+ + chloro-1,4-benzoquinone -> NADP+ + chlorohydroquinone; NADPH + H+ + p-benzoquinone -> NADP+ + hydroquinone
Function: physiological function (enzyme is able to enhance 4-nitrophenol 4-monooxygenase PnpA activity in vitro in the conversion of 2-chloro-4-nitrophenol to chloro-1,4-benzoquinone)

Min, J.; Lu, Y.; Hu, X.; Zhou, N.Y. Biochemical characterization of 3-methyl-4-nitrophenol degradation in Burkholderia sp. strain SJ98 (2016), Front. Microbiol., 7, 791 .
Organisms: Burkholderia sp. SJ98
Substrates and products: NADPH + H+ + methyl-1,4-benzoquinone -> NADP+ + methylhydroquinone
Function: physiological function (methyl-1,4-benzoquinone and methylhydroquinone are the intermediates before ring cleavage during 3-methyl-4-nitrophenol degradation, with a nearly stoichiometric formation of methyl-1,4-benzoquinone and methylhydroquinone from 3-methyl-4-nitrophenol)

Vikram, S.; Pandey, J.; Kumar, S.; Raghava, G.P. Genes involved in degradation of para-nitrophenol are differentially arranged in form of non-contiguous gene clusters in Burkholderia sp. strain SJ98 (2013), PLoS ONE, 8, e84766 .
Organisms: Burkholderia sp. SJ98
Substrates and products: NADPH + H+ + p-benzoquinone -> NADP+ + hydroquinone
KM: 0.0149 mM for p-benzoquinone (pH 7.4, temperature not specified in the publication); 0.118 mM for NADPH (pH 7.4, temperature not specified in the publication)
Subunits: x * 21000, SDS-PAGE, His-tagged recombinant protein
Molecular weight: 21000 Da (gel filtration, His-tagged recombinant protein)
pH optimum: 7.2
pH range: 7-7.8
Temperature range: 20-40 °C

Takeo, M.; Yamamoto, K.; Sonoyama, M.; Miyanaga, K.; Kanbara, N.; Honda, K.; Kato, D.I.; Negoro, S. Characterization of the 3-methyl-4-nitrophenol degradation pathway and genes of Pseudomonas sp. strain TSN1 (2018), J. Biosci. Bioeng., 126, 355-362 .
Organisms: Pseudomonas putida, Pseudomonas putida TSN1
Substrates and products: methyl-4-benzoquinone + NADPH + H+ -> NADP+ + methyl hydroquinone [Pseudomonas putida, Pseudomonas putida TSN1]
Function: physiological function (strain TSN1 degrades 3-methyl-4-nitrophenol via methyl-4-benzoquinone, methyl hydroquinone, and 2-hydroxy-5-methyl-1,4-benzoquinone in combination with 4-nitrophenol monooxygenase and the 4-benzoquinone reductase MnpA1 and MnpA2 and meta-cleaving dioxygenase gene and amonooxygenase MnpC and MnpB) [Pseudomonas putida]
Subunits: x * 25000, SDS-PAGE, recombinant His-tagged protein [Pseudomonas putida]

Enzyme: EC 1.6.5.6: p-benzoquinone reductase (NADPH).
Synonyms: carbonyl reductase, p-Benzoquinone reductase, para-benzoquinone reductase, pBQR, PnpB
BRENDA pathways: non-pathway related
KEGG pathways: Aminobenzoate degradation; Microbial metabolism in diverse environments
MetaCyc pathways: 4-nitrophenol degradation I
Requejo 2005, Names used: pBQR
Zhang 2009, Protein: pnpB (C1I202)
Zhang 2009, Names used: p-Benzoquinone reductase; PnpB
Wei 2010, Protein: gene pnpB
Wei 2010, Names used: para-benzoquinone reductase; PnpB
Min 2014, Names used: PnpB
Vikram 2013, Names used: BqR; BURK_019600; BURK_035919
Takeo 2018, Protein: A0A224AUZ2 [Pseudomonas putida, Pseudomonas putida TSN1]
Takeo 2018, Names used: MnpA2 [Pseudomonas putida]